Reaction: GDP (MNXM1103285) + H(+) (MNXM1) + beta-D-Man-(1->4)-beta-D-GlcNAc-(1->4)-alpha-D-GlcNAc(PP-Dol) (MNXM726557) = GDP-alpha-D-mannose (MNXM1104188) + N,N'-diacetylchitobiosyldiphosphodolichol (MNXM738982)
Mass and charge balanced.

The same reaction in each source database:
- KEGG: GDP-mannose + N,N'-Diacetylchitobiosyldiphosphodolichol <=> GDP + beta-D-Mannosyldiacetylchitobiosyldiphosphodolichol

Names: GDPmannose:chitobiosyldiphosphodolichol beta-D-mannosyltransferase; chitobiosyldiphosphodolichol beta-mannosyltransferase
EC numbers: 2.4.1.142 (chitobiosyldiphosphodolichol beta-mannosyltransferase)
Source identifiers: KEGG R04502
MetaNetX MNXR148774
